# Fzd9+Lrp6
Organism: Mus musculus

Ligands in cell-cell communication lists:
- Wnt1 (Proto-oncogene Wnt-1): listed by CellChatDB v2, LIANA mouse consensus; WNT signalling; secreted signaling; KEGG: mmu04310; PMID 23209147
- Wnt10a (Protein Wnt-10a): listed by CellChatDB v2, LIANA mouse consensus; WNT signalling; secreted signaling; KEGG: mmu04310; PMID 23209147
- Wnt10b (Protein Wnt-10b): listed by CellChatDB v2, LIANA mouse consensus; WNT signalling; secreted signaling; KEGG: mmu04310; PMID 23209147
- Wnt16 (Protein Wnt-16): listed by CellChatDB v2, LIANA mouse consensus; WNT signalling; secreted signaling; KEGG: mmu04310; PMID 23209147
- Wnt2 (Protein Wnt-2): listed by CellChatDB v2, LIANA mouse consensus; WNT signalling; secreted signaling; KEGG: mmu04310; PMID 23209147
- Wnt2b (Protein Wnt-2b): listed by CellChatDB v2, LIANA mouse consensus; WNT signalling; secreted signaling; KEGG: mmu04310; PMID 23209147
- Wnt3 (Proto-oncogene Wnt-3): listed by CellChatDB v2, LIANA mouse consensus; WNT signalling; secreted signaling; KEGG: mmu04310; PMID 23209147
- Wnt3a (Protein Wnt-3a): listed by CellChatDB v2, LIANA mouse consensus; WNT signalling; secreted signaling; KEGG: mmu04310; PMID 23209147
- Wnt4 (Protein Wnt-4): listed by CellChatDB v2, LIANA mouse consensus; WNT signalling; secreted signaling; KEGG: mmu04310; PMID 23209147
- Wnt6 (Protein Wnt-6): listed by CellChatDB v2, LIANA mouse consensus; WNT signalling; secreted signaling; KEGG: mmu04310; PMID 23209147
- Wnt7a (Protein Wnt-7a): listed by CellChatDB v2, LIANA mouse consensus; WNT signalling; secreted signaling; KEGG: mmu04310; PMID 23209147
- Wnt7b (Protein Wnt-7b): listed by CellChatDB v2, LIANA mouse consensus; WNT signalling; secreted signaling; KEGG: mmu04310; PMID 23209147
- Wnt8a (Protein Wnt-8a): listed by CellChatDB v2, LIANA mouse consensus; WNT signalling; secreted signaling; KEGG: mmu04310; PMID 23209147
- Wnt8b (Protein Wnt-8b): listed by CellChatDB v2, LIANA mouse consensus; WNT signalling; secreted signaling; KEGG: mmu04310; PMID 23209147
- Wnt9a (Protein Wnt-9a): listed by CellChatDB v2, LIANA mouse consensus; WNT signalling; secreted signaling; KEGG: mmu04310; PMID 23209147
- Wnt9b (Protein Wnt-9b): listed by CellChatDB v2, LIANA mouse consensus; WNT signalling; secreted signaling; KEGG: mmu04310; PMID 23209147
- Wnt5b (Protein Wnt-5b): listed by LIANA mouse consensus